MNXR174465: picornain 3C

Reaction: poliovirus polyprotein fragment = poliovirus polyprotein + H2O
Not balanced or not checked.
Compounds:
- poliovirus polyprotein fragment (MNXM21019; metacycM:Poliovirus-Polyprotein-Fragments)
- poliovirus polyprotein (MNXM96980; metacycM:poliovirus-polyprotein)
- H2O (WATER; mnx:WATER), H2O, charge 0, SMILES [H]O[H]
EC numbers: 3.4.22.28 (picornain 3C)

The same reaction in each source database:
- ModelSEED rxn18124 (picornain 3C; 3.4.22.28-RXN.c; 3C protease; 3C proteinase; coxsackievirus 3C proteinase; cysteine proteinase 3C; foot-and-mouth protease 3C; foot-and-mouth-disease virus proteinase 3C; hepatitis A virus 3C proteinase; picornavirus endopeptidase 3C; poliovirus protease 3C; poliovirus proteinase 3C; protease 3C; rhinovirus protease 3C; rhinovirus proteinase 3C; tomato ringspot nepovirus 3C-related protease): H2O + poliovirus-polyprotein = Poliovirus-Polyprotein-Fragments
